Map3k14 (MGI:MGI:1858204)
Organism: Mus musculus
Type: Gene Ontology causal activity model

Annotated activities:
- Map3k14 has protein kinase activity [sequence orthology: PMID 15001576]